EC 2.7.2.8: acetylglutamate kinase (BRENDA) (part 2 of 3)
Reaction: ATP + N-acetyl-L-glutamate = ADP + N-acetyl-L-glutamyl 5-phosphate

Protein in Escherichia coli: studied in [Baich 1962, Ramon-Maiques 2002, Marcos 2011]; derepressed mutant [Vogel 1970]; ATCC 25542 [Denes 1973]; argB (P0A6C8) [Gil-Ortiz 2003, Marco-Marin 2003, Yang 2017]; A0A140NEG9 [Gil-Ortiz 2010]
Reaction and mechanism in Escherichia coli: ATP + N-acetyl-L-glutamate = ADP + N-acetyl-L-glutamyl 5-phosphate (mechanism) [Gil-Ortiz 2003]; ATP + N-acetyl-L-glutamate = ADP + N-acetyl-L-glutamyl 5-phosphate (using an elastic network model representation a normal mode analysis shows that the conformational mechanisms for substrate binding by NAGK strongly correlate with the intrinsic dynamics of the enzyme in the unbound form. The conformational change observed between the open and closed forms of EcNAGK are essentially accomplished by movements along a small subset of modes) [Marcos 2011]
Natural substrates and products in Escherichia coli: ATP + N-acetyl-L-glutamate -> ADP + N-acetyl-L-glutamate 5-phosphate [Vogel 1970]; ATP + N-acetyl-L-glutamate -> ADP + N-acetyl-L-glutamate 5-phosphate (key enzyme in regulation of arginine biosynthesis) [Denes 1973]; ATP + N-acetyl-L-glutamate -> ADP + N-acetyl-L-glutamyl 5-phosphate [Yang 2017]
Substrates and products in Escherichia coli: ATP + N-acetyl-L-glutamate -> ADP + N-acetyl-L-glutamate 5-phosphate [Baich 1962, Marco-Marin 2003, Gil-Ortiz 2010]; not: GTP [Vogel 1970, Denes 1973]; not: N-benzoyl-L-glutamate, L-glutamate, D-glutamate [Vogel 1970, Denes 1973]; ATP + N-acetyl-L-glutamate -> ADP + N-acetyl-L-glutamate 5-phosphate (highly specific for ATP and N-acetyl-L-glutamate; product: in presence of hydroxylamine formation of N-acetyl-L-glutamate 5-hydroxamate + ADP + phosphate) [Denes 1973]
Metals and ions in Escherichia coli: Mg2+ (employed in assay mixture) [Baich 1962, Vogel 1970]; Mg2+ [Denes 1973]
Inhibitors (-) in Escherichia coli: arginine (enzyme has no allosteric properties and its activity is influenced neither by arginine nor by any of the intermediates of the arginine biosynthetic pathway) [Denes 1973]; ATP [Marco-Marin 2003]; the enzyme is L-arginine-insensitive [Yang 2017]
Ki in Escherichia coli: 30.4 mM for ATP (wild-type, pH 7.0, 25°C) [Marco-Marin 2003]; 41.5 mM for ATP (mutant N158Q, pH 7.0, 25°C) [Marco-Marin 2003]
KM in Escherichia coli: 1 mM for ATP [Denes 1973]; 6 mM for N-acetyl-L-glutamate (pH 5.5, 37°C) [Denes 1973]; 0.2 mM for N-acetyl-L-glutamate (wild-type, pH 7.0, 25°C) [Marco-Marin 2003]; 0.29 mM for ATP (wild-type, pH 7.0, 25°C) [Marco-Marin 2003]; 0.37 mM for N-acetyl-L-glutamate (mutant D162E, pH 7.0, 25°C) [Marco-Marin 2003]; 0.46 mM for ATP (mutant D162E, pH 7.0, 25°C) [Marco-Marin 2003]; 2.3 mM for N-acetyl-L-glutamate (mutant K8R, pH 7.0, 25°C) [Marco-Marin 2003]; 3.3 mM for ATP (mutant K8R, pH 7.0, 25°C) [Marco-Marin 2003]; 5.2 mM for ATP (mutant R66K, pH 7.0, 25°C) [Marco-Marin 2003]; 7.9 mM for ATP (mutant N158Q, pH 7.0, 25°C) [Marco-Marin 2003]; 600 mM for N-acetyl-L-glutamate (mutant N158Q, pH 7.0, 25°C) [Marco-Marin 2003]; 898 mM for N-acetyl-L-glutamate (mutant R66K, pH 7.0, 25°C) [Marco-Marin 2003]; 1.1 mM for ATP (pH 7.5, 37°C, wild-type, Vmax: 72.6) [Gil-Ortiz 2010]; 1.3 mM for N-acetyl-L-glutamate (pH 7.5, 37°C, wild-type, Vmax: 80) [Gil-Ortiz 2010]; 5.1 mM for N-acetyl-L-glutamate (pH 7.5, 37°C, mutant G11A, Vmax: 9.7) [Gil-Ortiz 2010]; 13.4 mM for ATP (pH 7.5, 37°C, mutant G11A, Vmax: 11.1) [Gil-Ortiz 2010]
Specific activity in Escherichia coli: 0.54 µmol/min/mg (pH 7.4, 37°C) [Vogel 1970]
Variants in Escherichia coli: D162E (about 0.1% of wild-type activity) [Marco-Marin 2003]; K8R (substantial although diminished activity) [Marco-Marin 2003]; N158K (substantial although diminished activity) [Marco-Marin 2003]; R66K (substantial although diminished activity) [Marco-Marin 2003]; G11A (G11A does not hamper recombinant enzyme expression or purification. Mutant shows a 10fold decrease in Vmax values and it selectively increases 8fold the Km for ATP, affecting much less (3fold increase) the apparent Km for N-acetyl-L-glutamate) [Gil-Ortiz 2010]
Subunits in Escherichia coli: dimer crystalline structure [Ramon-Maiques 2002]; homodimer [Gil-Ortiz 2010]; dimer [Marcos 2011]; homodimer (2 * 27000, SDS-PAGE) [Yang 2017]
pH optimum in Escherichia coli: 7.4 (assay at) [Baich 1962, Vogel 1970]; 6.8-7.8 [Vogel 1970, Denes 1973]; 7.5 (assay at) [Gil-Ortiz 2010]
Temperature optimum in Escherichia coli: 37 °C (assay at) [Baich 1962, Vogel 1970, Gil-Ortiz 2010]
Stability in Escherichia coli: loss of activity on repeated freezing and thawing [Vogel 1970]
Crystal structure in Escherichia coli: in complex with MgADP-, N-acetyl-glutamte, AlF4-, with MgADP-, N-acetyl-glutamte, with ADp and SO42- [Gil-Ortiz 2003]; crystal structures of EcNAGK free from substrates or complexed with the product N-acetyl-L-glutamyl-5-phosphate (NAGP) and with sulfate are determined at 2 A resolution. Structures reveal a novel, very open NAGK conformation to which substrates associate and from which roducts dissociate. In this conformation, the C-domain, which hosts most of the nucleotide site, rotates 24°-28° away from the N-domain, which hosts the acetylglutamate site, whereas the empty ATP site also exhibits some changes [Gil-Ortiz 2010]
Names used in Escherichia coli: EcNAGK [Gil-Ortiz 2010, Marcos 2011]; N-acetylglutamate kinase [Yang 2017]; NagK [Yang 2017]

Protein in Arabidopsis thaliana: NAGK (Q9SCL7) [Ferrario-Mery 2006, Chen 2006, Mizuno 2007, Beez 2009]; studied in [Feria Bourrellier 2009, Min 2009]
Natural substrates and products in Arabidopsis thaliana: NAGK strongly interacts with PII protein only in the presence of Mg-ATP, this process is reversed by 2-oxoglutarate [Feria Bourrellier 2009]; ATP + N-acetyl-L-glutamate -> ADP + N-acetyl-L-glutamate 5-phosphate [Min 2009, Beez 2009]
Substrates and products in Arabidopsis thaliana: ATP + N-acetyl-L-glutamate -> ADP + N-acetyl-L-glutamate 5-phosphate [Ferrario-Mery 2006, Chen 2006, Mizuno 2007, Feria Bourrellier 2009]
Cofactors in Arabidopsis thaliana: ATP [Feria Bourrellier 2009, Min 2009, Beez 2009]
Metals and ions in Arabidopsis thaliana: Mg2+ [Ferrario-Mery 2006]; Mg2+ (required) [Feria Bourrellier 2009]
Activators (+) in Arabidopsis thaliana: 2-ketoglutarate shows no additive effect to the activation of PII protein [Ferrario-Mery 2006]; PII protein [Ferrario-Mery 2006, Beez 2009]; 2-Ketoglutarate (only if bound to the PII protein ATP complex) [Chen 2006]; PII protein (prevents inhibition by arginine) [Chen 2006]
Inhibitors (-) in Arabidopsis thaliana: L-arginine (less inhibitory in the presence of the PII protein) [Chen 2006]; L-arginine [Min 2009]; 2-oxoglutarate (complete inhibition at 0.5 mM) [Beez 2009]; L-arginine (complete inhibition at 3-5 mM, PII-mediated relief from L-arginine inhibition is antagonized by 2-oxoglutarate) [Beez 2009]
IC50 in Arabidopsis thaliana: 1 mM for L-arginine (in the absence of protein PII, in 50 mM imidazole, pH 7.5) [Beez 2009]; 5.9 mM for L-arginine (in the presence of protein PII, in 50 mM imidazole, pH 7.5) [Beez 2009]
KM in Arabidopsis thaliana: 1.74 mM for ATP (without PII protein) [Chen 2006]; 2.03 mM for ATP (in complex with PII protein) [Chen 2006]; 2.47 mM for ATP (in complex with PII protein and 2-ketoglutarate) [Chen 2006]; 7.08 mM for N-acetyl-L-glutamate (without PII protein) [Chen 2006]; 7.55 mM for N-acetyl-L-glutamate (in complex with PII protein) [Chen 2006]; 9.45 mM for N-acetyl-L-glutamate (in complex with PII protein and 2-ketoglutarate) [Chen 2006]; 0.3 mM for ATP (in the absence of protein PII, in 50 mM imidazole, pH 7.5) [Beez 2009]; 0.4 mM for ATP (in the absence of protein PII, in 50 mM imidazole, pH 7.5) [Beez 2009]; 0.85 mM for N-acetyl-L-glutamate (in the absence of protein PII, in 50 mM imidazole, pH 7.5) [Beez 2009]; 0.87 mM for N-acetyl-L-glutamate (in the absence of protein PII, in 50 mM imidazole, pH 7.5) [Beez 2009]; 85 mM for N-acetyl-L-glutamate (in the presence of 1 mM L-arginine, in 50 mM imidazole, pH 7.5) [Beez 2009]
kcat in Arabidopsis thaliana: 115 s-1 for N-acetyl-L-glutamate (in the presence of 1 mM L-arginine, in 50 mM imidazole, pH 7.5) [Beez 2009]; 126.1 s-1 for N-acetyl-L-glutamate (in the absence of protein PII, in 50 mM imidazole, pH 7.5) [Beez 2009]; 187.5 s-1 for N-acetyl-L-glutamate (in the presence of protein PII, in 50 mM imidazole, pH 7.5) [Beez 2009]
kcat/KM in Arabidopsis thaliana: 1.3 mM-1 s-1 for N-acetyl-L-glutamate (in the presence of 1 mM L-arginine, in 50 mM imidazole, pH 7.5) [Beez 2009]; 145 mM-1 s-1 for N-acetyl-L-glutamate (in the absence of protein PII, in 50 mM imidazole, pH 7.5) [Beez 2009]; 220 mM-1 s-1 for N-acetyl-L-glutamate (in the presence of protein PII, in 50 mM imidazole, pH 7.5) [Beez 2009]
Specific activity in Arabidopsis thaliana: 12 µmol/min/mg (without PII protein) [Ferrario-Mery 2006]; 24 µmol/min/mg (with PII protein) [Ferrario-Mery 2006]
Localisation in Arabidopsis thaliana: chloroplast [Ferrario-Mery 2006, Chen 2006, Feria Bourrellier 2009]
Subunits in Arabidopsis thaliana: hexamer [Feria Bourrellier 2009]
Molecular weight in Arabidopsis thaliana: 30000 Da (recombinant protein, SDS-PAGE) [Ferrario-Mery 2006]; 33000 Da (mass spectrometry) [Chen 2006]; 198000 Da (calculated from amino acid sequence) [Feria Bourrellier 2009]
Crystal structure in Arabidopsis thaliana: as complex with PII protein, NAGK binds Mg2+, ADP, arginine and N-acetylglutamate [Mizuno 2007]; hanging drop vapor diffusion method at room temperature, crystal structure of a complex formed between two homotrimers of PII and a single hexamer of enzyme bound to the metabolites N-acetylglutamate, ADP, ATP, and arginine [Mizuno 2007]
Cloning in Arabidopsis thaliana: expression in Escherichia coli [Ferrario-Mery 2006, Chen 2006, Mizuno 2007]; expressed in Escherichia coli [Feria Bourrellier 2009]; expressed in Escherichia coli BL21(DE3) cells [Beez 2009]
Purification in Arabidopsis thaliana: of the recombinant protein [Ferrario-Mery 2006]; affinity chromatography and gel filtration by binding to the PII protein, Ni-nitrilotriacetic acid agarose to purify the recombinant protein [Chen 2006]; His-Select nickel affinity gel column chromatography [Feria Bourrellier 2009]
Names used in Arabidopsis thaliana: acetylglutamate kinase [Ferrario-Mery 2006, Chen 2006, Mizuno 2007]; N-acetylglutamate kinase [Ferrario-Mery 2006, Chen 2006, Mizuno 2007]; NagK [Ferrario-Mery 2006, Chen 2006, Mizuno 2007, Feria Bourrellier 2009, Min 2009, Beez 2009]; NAGS-K [Ferrario-Mery 2006, Chen 2006]; N-acetyl-L-glutamate kinase [Feria Bourrellier 2009, Min 2009, Beez 2009]

Protein in Xanthomonas campestris: argB (Q8P8J6) [Shi 2006, Qu 2007]; A0A0H2X8L7 (pv. campestris) [Zhao 2013]
Natural substrates and products in Xanthomonas campestris: ATP + N-acetyl-L-glutamate <=> ADP + N-acetyl-L-glutamyl 5-phosphate [Zhao 2013]
Substrates and products in Xanthomonas campestris: acetyl-CoA + L-glutamate -> coenzyme A + N-acetyl-L-glutamate (product: ancestral bifunctional N-acetylglutamate synthase and kinase) [Shi 2006, Qu 2007]; ATP + N-acetyl-L-glutamate -> ADP + N-acetyl-L-glutamate 5-phosphate [Shi 2006, Qu 2007]; residues Lys364, Arg394 and Asn399 in xcNAGS/K are involved in binding of L-glutamate [Zhao 2013]
Cofactors in Xanthomonas campestris: ATP [Zhao 2013]
Inhibitors (-) in Xanthomonas campestris: L-arginine (only for N-acetylglutamate synthase activity) [Qu 2007]
KM in Xanthomonas campestris: 1.3 mM for AcCoA (only for N-acetylglutamate synthase activity) [Qu 2007]; 2.8 mM for L-glutamate (only for N-acetylglutamate synthase activity) [Qu 2007]
Specific activity in Xanthomonas campestris: 1.95 µmol/min/mg [Qu 2007]; 0.47 µmol/min/mg (purified mutant K364H enzyme, pH 8.5, 30°C) [Zhao 2013]; 1.66 µmol/min/mg (purified mutant R394K enzyme, pH 8.5, 30°C) [Zhao 2013]; 3.11 µmol/min/mg (purified mutant N399Q enzyme, pH 8.5, 30°C) [Zhao 2013]; 39.87 µmol/min/mg (purified mutant S387A enzyme, pH 8.5, 30°C) [Zhao 2013]; 44.05 µmol/min/mg (purified recominant wild-type enzyme, pH 8.5, 30°C) [Zhao 2013]
Function in Xanthomonas campestris: metabolism (N-acetylglutamate synthase/kinase catalyzes the first two steps in L-arginine biosynthesis) [Zhao 2013]
Post-translational modification in Xanthomonas campestris: side-chain modification (methylation of surface lysine residues) [Shi 2006]
Variants in Xanthomonas campestris: E186A/E387A (to improve resolution in crystallization) [Shi 2006]; E416A/K417A (to improve resolution in crystallization) [Shi 2006]; E94A/K95A (to improve resolution in crystallization) [Shi 2006]; K26A/E27A (to improve resolution in crystallization) [Shi 2006]; K279A/E280A (to improve resolution in crystallization) [Shi 2006]; K419A (to improve resolution in crystallization) [Shi 2006]; K364H (site-directed mutagenesis, the mutant shows highly reduced activity compared to the wild-type enzyme) [Zhao 2013]; N399Q (site-directed mutagenesis, the mutant shows highly reduced activity compared to the wild-type enzyme) [Zhao 2013]; R394K (site-directed mutagenesis, the mutant shows highly reduced activity compared to the wild-type enzyme) [Zhao 2013]; S395A (site-directed mutagenesis, the mutant shows slightly reduced activity compared to the wild-type enzyme) [Zhao 2013]; Y405F (site-directed mutagenesis, inactive mutant) [Zhao 2013]
pH optimum in Xanthomonas campestris: 6 [Qu 2007]; 8.5 (assay at) [Zhao 2013]
pH range in Xanthomonas campestris: 5-7.5 [Qu 2007]
Temperature optimum in Xanthomonas campestris: 30 °C (assay at) [Zhao 2013]
Crystal structure in Xanthomonas campestris: of the recombinant wild type protein, the selenomethionine substituted enzyme, the mutants and the methylated enzyme, cocrystallization with ATP, ADP, acetyl-CoA, CoA, N-acetyl-L-glutamate, adenylylimidodiphosphate, arginine [Shi 2006]
Cloning in Xanthomonas campestris: expression in Escherichia coli, selenomethionine substituted enzyme, site directed mutagenesis [Shi 2006]; expression in Escherichia coli [Qu 2007]; recombinant His-tagged wild-type and mutant enzymes expression in Escherichia coli BL21(DE3) [Zhao 2013]
Purification in Xanthomonas campestris: of the recombinant protein [Shi 2006, Qu 2007]; recombinant His-tagged wild-type and mutant enzymes from Escherichia coli BL21(DE3) by nickel affinity chromatography [Zhao 2013]
Names used in Xanthomonas campestris: acetylglutamate kinase [Shi 2006, Qu 2007]; amino-acid acetyltransferase [Shi 2006]; N-acetylglutamate kinase [Shi 2006, Qu 2007, Zhao 2013]; NagK [Shi 2006, Qu 2007, Zhao 2013]; NAGS-K [Shi 2006, Qu 2007]; N-acetyl-L-glutamate synthase/kinase [Zhao 2013]; xcNAGS/K [Zhao 2013]

Protein in Synechococcus elongatus: strain PCC 7942, recombinant protein with His6-tag [Maheswaran 2004]; argB (Q6V1L5) [Llacer 2007]; studied in [Beez 2009, Fokina 2010]
Natural substrates and products in Synechococcus elongatus: ATP + N-acetyl-L-glutamate -> ADP + N-acetyl-L-glutamate 5-phosphate [Beez 2009]; NAGK interacts with PII protein [Fokina 2010]
Substrates and products in Synechococcus elongatus: ATP + N-acetyl-L-glutamate -> ADP + N-acetyl-L-glutamate 5-phosphate [Maheswaran 2004]
Cofactors in Synechococcus elongatus: ATP [Beez 2009]
Metals and ions in Synechococcus elongatus: Mg2+ (required, maximum activity above 20 mM) [Maheswaran 2004]
Activators (+) in Synechococcus elongatus: ATP (maximum activity at 10 mM) [Maheswaran 2004]; PII protein [Beez 2009]
Inhibitors (-) in Synechococcus elongatus: ADP (inhibitor of complex formation with PII protein) [Maheswaran 2004]; arginine (feedback inhibition) [Maheswaran 2004]; L-arginine (complete inhibition at 0.1-1.0 mM, PII-mediated relief from L-arginine inhibition is antagonized by 2-oxoglutarate) [Beez 2009]
IC50 in Synechococcus elongatus: 0.02 mM for L-arginine (in the absence of protein PII, in 50 mM imidazole, pH 7.5) [Beez 2009]; 0.19 mM for L-arginine (in the presence of protein PII, in 50 mM imidazole, pH 7.5) [Beez 2009]
KM in Synechococcus elongatus: formation of complex between enzyme and signal transduction protein PII decreases Km-value by a factor of 10 and increases Vmax 4fold [Maheswaran 2004]; 2.7 mM for N-acetyl-L-glutamate (pH 7.5, complex of enzyme and PII protein) [Maheswaran 2004]; 27.4 mM for N-acetyl-L-glutamate (pH 7.5, free enzyme) [Maheswaran 2004]; 0.6 mM for ATP (in the absence of protein PII, in 50 mM imidazole, pH 7.5) [Beez 2009]; 1.1 mM for ATP (in the absence of protein PII, in 50 mM imidazole, pH 7.5) [Beez 2009]; 3.1 mM for N-acetyl-L-glutamate (in the absence of protein PII, in 50 mM imidazole, pH 7.5) [Beez 2009]; 7.4 mM for N-acetyl-L-glutamate (in the absence of protein PII, in 50 mM imidazole, pH 7.5) [Beez 2009]
kcat in Synechococcus elongatus: 13.1 s-1 for N-acetyl-L-glutamate (in the absence of protein PII, in 50 mM imidazole, pH 7.5) [Beez 2009]; 40.4 s-1 for N-acetyl-L-glutamate (in the presence of protein PII, in 50 mM imidazole, pH 7.5) [Beez 2009]
kcat/KM in Synechococcus elongatus: 1.7 mM-1 s-1 for N-acetyl-L-glutamate (in the absence of protein PII, in 50 mM imidazole, pH 7.5) [Beez 2009]; 13 mM-1 s-1 for N-acetyl-L-glutamate (in the presence of protein PII, in 50 mM imidazole, pH 7.5) [Beez 2009]
Specific activity in Synechococcus elongatus: 3.3 µmol/min/mg (pH 7.5, free enzyme) [Maheswaran 2004]; 13.3 µmol/min/mg (pH 7.5, complex of enzyme and PII protein) [Maheswaran 2004]
Variants in Synechococcus elongatus: R233A (mutant does not interact in vitro with PII protein of wild-type sequence in yeast two-hybrid analysis. Mutant interacts with PII variants containing I86N or I86T mutation) [Fokina 2010]
Subunits in Synechococcus elongatus: hexamer (6 * 32000, calculated) [Maheswaran 2004]; enzyme hexamer forms a complex with PII signaling protein trimer [Maheswaran 2004]; in vivo complex of enzyme with signal transduction protein PII [Maheswaran 2004]
Molecular weight in Synechococcus elongatus: 32000 Da (6 * 32000, calculated) [Maheswaran 2004]; 180000 Da (sedimentation anaylsis) [Maheswaran 2004]
pH optimum in Synechococcus elongatus: 7.5 (both free enzyme and complex with protein PII) [Maheswaran 2004]
Crystal structure in Synechococcus elongatus: crystal structure of the complex between acetylglutamate kinase and PII of Synechococcus elongatus, at 2.75 A resolution [Llacer 2007]
Cloning in Synechococcus elongatus: expressed in Escherichia coli BL21(DE3) cells [Beez 2009]
Names used in Synechococcus elongatus: NagK [Llacer 2007, Beez 2009, Fokina 2010]; N-acetyl-L-glutamate kinase [Beez 2009]

Protein in Maricaulis maris: studied in [Shi 2011]; Mmar10_0365 (Q0ASS9) [Zhao 2013]
Reaction and mechanism in Maricaulis maris: ATP + N-acetyl-L-glutamate = ADP + N-acetyl-L-glutamyl 5-phosphate (allosterically regulated mechanism for the enzyme from Maricaulis maris with roles for Lys356, Arg386, Asn391 and Tyr397 in the catalytic mechanism) [Zhao 2013]
Natural substrates and products in Maricaulis maris: ATP + N-acetyl-L-glutamate <=> ADP + N-acetyl-L-glutamyl 5-phosphate [Zhao 2013]
Substrates and products in Maricaulis maris: ATP + N-acetyl-L-glutamate -> ADP + N-acetyl-L-glutamate 5-phosphate [Shi 2011]
Cofactors in Maricaulis maris: ATP [Zhao 2013]
Metals and ions in Maricaulis maris: Mg2+ (required) [Zhao 2013]
Activators (+) in Maricaulis maris: L-arginine (slight activation is observed at 1 mM L-arginine) [Shi 2011]
Inhibitors (-) in Maricaulis maris: L-arginine (an allosteric inhibitor of mmNAGS/K, mechanism of allosteric inhibition of mmNAGS/K by L-arginine. L-Arginine is an allosteric inhibitor of NAGS/K but an allosteric activator of mammalian NAGS. In contrast to the structure of mmNAGS/K in the absence of L-arginine where there are conformational differences between the four subunits in the asymmetric unit, all four subunits in the L-arginine liganded structure have very similar conformations. In this conformation, the AcCoA binding site in the N-acetyltransferase domain is blocked by a loop from the amino acid kinase domain, as a result of a domain rotation that occurs when L-arginine binds) [Zhao 2013]; trichloroacetic acid (complete inactivation at 30%) [Zhao 2013]
Specific activity in Maricaulis maris: 20.1 µmol/min/mg (pH 7.4, 37°C) [Shi 2011]; 4.97 µmol/min/mg (purified mutant S387A enzyme, pH 8.5, 30°C) [Zhao 2013]; 6.81 µmol/min/mg (purified recominant wild-type enzyme, pH 8.5, 30°C) [Zhao 2013]
Function in Maricaulis maris: evolution (the allosterically regulated mechanism for mmNAGS/K differs significantly from that for Neisseria gonorrhoeae NAGS. L-Arginine is an allosteric inhibitor of NAGS/K but an allosteric activator of mammalian NAGS) [Zhao 2013]; metabolism (N-acetylglutamate synthase/kinase catalyzes the first two steps in L-arginine biosynthesis. The synthase activity of mmNAGS/K is allosterically regulated by L-arginine) [Zhao 2013]
Variants in Maricaulis maris: I106M (to increase phasing power, three additional amino acids codons are mutated to methionine (I106M, I294M and L367M). Crystals from this mutant protein are diffracted to 2.7 A) [Shi 2011]; I294M (to increase phasing power, three additional amino acids codons are mutated to methionine (I106M, I294M and L367M). Crystals from this mutant protein are diffracted to 2.7 A) [Shi 2011]; L367M (to increase phasing power, three additional amino acids codons are mutated to methionine (I106M, I294M and L367M). Crystals from this mutant protein are diffracted to 2.7 A) [Shi 2011]; K356H (site-directed mutagenesis, inactive mutant) [Zhao 2013]; N391Q (site-directed mutagenesis, inactive mutant) [Zhao 2013]; R386K (site-directed mutagenesis, inactive mutant) [Zhao 2013]; S387A (site-directed mutagenesis, the mutant shows reduced activity compared to the wild-type enzyme) [Zhao 2013]; Y397F (site-directed mutagenesis, inactive mutant) [Zhao 2013]
Subunits in Maricaulis maris: tetramer (crystal structure) [Shi 2011]
pH optimum in Maricaulis maris: 8.5 (assay at) [Zhao 2013]
Temperature optimum in Maricaulis maris: 30 °C (assay at) [Zhao 2013]
Crystal structure in Maricaulis maris: crystal structure of Maricaulis maris NAGS/K (mmNAGS/K) at 2.7 A resolution shows that it is a tetramer [Shi 2011]; purified enzyme in complex with L-arginine, sitting drop vapor diffusion method, mixing of 10 mg/ml protein in 50 mM Tris-HCl, pH 8.0, 50 mM NaCl, 10% glycerol, 5 mM 2-mercaptoethanol, and 1 mM EDTA with 1 mM L-arginine, and 10 mM N-acetyl-L-glutamate for 30 min, 0.002 ml of this protein solution is mixed with 0.002 ml of reservoir solution containing 100 mM sodium cacodylate trihydrate, pH 6.2, 25% PEG P400 and 200 mM magnesium chloride, X-ray diffraction structure determination and analysis at 2.8 A resolution. In contrast to the structure of mmNAGS/K in the absence of L-arginine where there are conformational differences between the four subunits in the asymmetric unit, all four subunits in the L-arginine liganded structure have very similar conformations [Zhao 2013]
Cloning in Maricaulis maris: expressed in Escherichia coli as a His-tagged fusion protein [Shi 2011]; recombinant His-tagged wild-type and mutant enzymes expression in Escherichia coli BL21(DE3) [Zhao 2013]
Purification in Maricaulis maris: using Ni-NTA chromatography [Shi 2011]; recombinant His-tagged wild-type and mutant enzymes from Escherichia coli BL21(DE3) by nickel affinity chromatography [Zhao 2013]
Names used in Maricaulis maris: NAGS-K (enzyme has both N-acetylglutamate synthase and kinases activity) [Shi 2011]; mmNAGS/K [Zhao 2013]; N-acetyl-L-glutamate synthase/kinase [Zhao 2013]; N-acetylglutamate kinase [Zhao 2013]; NagK [Zhao 2013]

Protein in Chlamydomonas reinhardtii: studied in [Farago 1967, Denes 1973]
Natural substrates and products in Chlamydomonas reinhardtii: ATP + N-acetyl-L-glutamate -> ADP + N-acetyl-L-glutamate 5-phosphate (key enzyme in regulation of arginine biosynthesis) [Farago 1967, Denes 1973]
Substrates and products in Chlamydomonas reinhardtii: ATP + N-acetyl-L-glutamate -> ADP + N-acetyl-L-glutamate 5-phosphate (product: in presence of hydroxylamine formation of N-acetyl-L-glutamate 5-hydroxamate + ADP + phosphate) [Farago 1967]; ATP + N-acetyl-L-glutamate -> ADP + N-acetyl-L-glutamate 5-phosphate (highly specific for ATP and N-acetyl-L-glutamate; product: in presence of hydroxylamine formation of N-acetyl-L-glutamate 5-hydroxamate + ADP + phosphate) [Denes 1973]; not: GTP [Denes 1973]; not: N-benzoyl-L-glutamate, L-glutamate, D-glutamate [Denes 1973]
Metals and ions in Chlamydomonas reinhardtii: Co2+ (Mg2+ or Co2+ required) [Farago 1967, Denes 1973]; Mg2+ (Mg2+ or Co2+ required) [Farago 1967, Denes 1973]; Mn2+ (less effective than Mg2+ and Co2+ in activation) [Farago 1967]; Mg2+ (required) [Denes 1973]
Inhibitors (-) in Chlamydomonas reinhardtii: arginine (pH-optimum for inhibition is 7.5) [Farago 1967]; L-canavanine [Farago 1967]; L-citrulline [Farago 1967]; arginine (allosteric enzyme which is inhibited by arginine) [Denes 1973]; MgCl2 (inhibition above 20 mM) [Denes 1973]
KM in Chlamydomonas reinhardtii: 1.6 mM for ATP (pH 5.5, 37°C) [Farago 1967]; 15 mM for N-acetyl-L-glutamate (pH 5.5, 37°C) [Farago 1967]; 3 mM for ATP (pH 8.0, 37°C, allosteric) [Denes 1973]; 4 mM for N-acetyl-L-glutamate (pH 8.0, 37°C, allosteric) [Denes 1973]; 15 mM for N-acetyl-L-glutamate [Denes 1973]
Molecular weight in Chlamydomonas reinhardtii: 400000 Da (gel filtration) [Denes 1973]
pH optimum in Chlamydomonas reinhardtii: 5.5 [Farago 1967, Denes 1973]
pH range in Chlamydomonas reinhardtii: 4.6-7 (pH 4.6: about 75% of maximum activity, pH 7: about 60% of maximum activity) [Farago 1967]; 5.5-8.5 [Denes 1973]
Temperature optimum in Chlamydomonas reinhardtii: 37 °C (assay at) [Farago 1967]
Thermal stability in Chlamydomonas reinhardtii: 64 °C (10 min, 75% loss of activity without stabilizer, about 40% loss of activity with 75 mM N-acetyl-L-glutamate, 10 min, 10% loss of activity with 1 mM L-arginine) [Farago 1967]
Stability in Chlamydomonas reinhardtii: L-arginine protects against inactivating effects of high concentrations of urea [Farago 1967]; L-arginine protects against the inactivating effects of heat [Farago 1967, Denes 1973]; urea, 4.0 M, complete loss of activity after 120 min [Farago 1967]

References:
[Baich 1962] Baich, A.; Vogel, H.J. N-acetyl-gamma-glutamokinase and N-acetylglutamic gamma-semialdehyde dehydrogenase: Repressible enzymes of arginine synthesis in Escherichia coli (1962), Biochem. Biophys. Res. Commun., 7, 491-496.
[Vogel 1970] Vogel, H.J.; McLellan, W.L. N-Acetyl-gamma-glutamokinase (Escherichia coli) (1970), Methods Enzymol., 17A, 251-255.
[Farago 1967] Farago, A.; Denes, G. Mechanism of arginine biosynthesis in Chlamydomonas reinhardti. II. Purification and properties of N-acetylglutamate 5-phosphotransferase, the allosteric enzyme of the pathway (1967), Biochim. Biophys. Acta, 136, 6-18.
[Denes 1973] Denes, G. N-Acetylglutamate-5-phosphotransferase (1973), The Enzymes,3rd Ed. (Boyer,P. D. ,ed. ), 9, 511-520.
[Gil-Ortiz 2003] Gil-Ortiz, F.; Ramon-Maiques, S.; Fita, I.; Rubio, V. The course of phosphorus in the reaction of N-acetyl-L-glutamate kinase, determined from the structures of crystalline complexes, including a complex with an AlF(4)(-) transition state mimic (2003), J. Mol. Biol., 331, 231-244.
[Ramon-Maiques 2002] Ramon-Maiques, S.; Marina, A.; Gil-Ortiz, F.; Fita, I.; Rubio, V. Structure of acetylglutamate kinase, a key enzyme for arginine biosynthesis and a prototype for the amino acid kinase enzyme family, during catalysis (2002), Structure, 10, 329-342.
[Maheswaran 2004] Maheswaran, M.; Urbanke, C.; Forchhammer, K. Complex formation and catalytic activation by the PII signaling protein of N-acetyl-L-glutamate kinase from Synechococcus elongatus strain PCC 7942 (2004), J. Biol. Chem., 279, 55202-55210.
[Marco-Marin 2003] Marco-Marin, C.; Ramon-Maiques, S.; Tavarez, S.; Rubio, V. Site-directed mutagenesis of Escherichia coli acetylglutamate kinase and aspartokinase III probes the catalytic and substrate-binding mechanisms of these amino acid kinase family enzymes and allows three-dimensional modelling of aspartokinase (2003), J. Mol. Biol., 334, 459-476.
[Shi 2006] Shi, D.; Caldovic, L.; Jin, Z.; Yu, X.; Qu, Q.; Roth, L.; Morizono, H.; Hathout, Y.; Allewell, N.M.; Tuchman, M. Expression, crystallization and preliminary crystallographic studies of a novel bifunctional N-acetylglutamate synthase/kinase from Xanthomonas campestris homologous to vertebrate N-acetylglutamate synthase (2006), Acta Crystallogr. Sect. F, F62, 1218-1222.
[Qu 2007] Qu, Q.; Morizono, H.; Shi, D.; Tuchman, M.; Caldovic, L. A novel bifunctional N-acetylglutamate synthase-kinase from Xanthomonas campestris that is closely related to mammalian N-acetylglutamate synthase (2007), BMC Biochem., 8, 4.
[Ferrario-Mery 2006] Ferrario-Mery, S.; Besin, E.; Pichon, O.; Meyer, C.; Hodges, M. The regulatory PII protein controls arginine biosynthesis in Arabidopsis (2006), FEBS Lett., 580, 2015-2020.
[Chen 2006] Chen, Y.M.; Ferrar, T.S.; Lohmeir-Vogel, E.; Morrice, N.; Mizuno, Y.; Berenger, B.; Ng, K.K.; Muench, D.G.; Moorhead, G.B. The PII signal transduction protein of Arabidopsis thaliana forms an arginine-regulated complex with plastid N-acetyl glutamate kinase (2006), J. Biol. Chem., 281, 5726-5733.
[Mizuno 2007] Mizuno, Y.; Moorhead, G.B.; Ng, K.K. Structural basis for the regulation of N-acetylglutamate kinase by PII in Arabidopsis thaliana (2007), J. Biol. Chem., 282, 35733-35740.
[Llacer 2007] Llacer, J.L.; Contreras, A.; Forchhammer, K.; Marco-Marin, C.; Gil-Ortiz, F.; Maldonado, R.; Fita, I.; Rubio, V. The crystal structure of the complex of PII and acetylglutamate kinase reveals how PII controls the storage of nitrogen as arginine (2007), Proc. Natl. Acad. Sci. USA, 104, 17644-17649.
[Feria Bourrellier 2009] Feria Bourrellier, A.; Ferrario-Méry, S.; Vidal, J.; Hodges, M. Metabolite regulation of the interaction between Arabidopsis thaliana PII and N-acetyl-l-glutamate kinase (2009), Biochem. Biophys. Res. Commun., 387, 700-704.
[Min 2009] Min, L.; Jin, Z.; Caldovic, L.; Morizono, H.; Allewell, N.M.; Tuchman, M.; Shi, D. Mechanism of allosteric inhibition of N-acetyl-L-glutamate synthase by L-arginine (2009), J. Biol. Chem., 284, 4873-4880.
[Beez 2009] Beez, S.; Fokina, O.; Herrmann, C.; Forchhammer, K. N-acetyl-L-glutamate kinase (NAGK) from oxygenic phototrophs: P(II) signal transduction across domains of life reveals novel insights in NAGK control (2009), J. Mol. Biol., 389, 748-758.
[Shi 2011] Shi, D.; Li, Y.; Cabrera-Luque, J.; Jin, Z.; Yu, X.; Zhao, G.; Haskins, N.; Allewell, N.M.; Tuchman, M. A novel N-acetylglutamate synthase architecture revealed by the crystal structure of the bifunctional enzyme from Maricaulis maris (2011), PLoS ONE, 6, e28825.
[Fokina 2010] Fokina, O.; Chellamuthu, V.R.; Zeth, K.; Forchhammer, K. A novel signal transduction protein P(II) variant from Synechococcus elongatus PCC 7942 indicates a two-step process for NAGK-P(II) complex formation (2010), J. Mol. Biol., 399, 410-421.
[Gil-Ortiz 2010] Gil-Ortiz, F.; Ramon-Maiques, S.; Fernandez-Murga, M.L.; Fita, I.; Rubio, V. Two crystal structures of Escherichia coli N-acetyl-L-glutamate kinase demonstrate the cycling between open and closed conformations (2010), J. Mol. Biol., 399, 476-490.
[Marcos 2011] Marcos, E.; Crehuet, R.; Bahar, I. Changes in dynamics upon oligomerization regulate substrate binding and allostery in amino acid kinase family members (2011), PLoS Comput. Biol., 7(9), e1002201.
[Zhao 2013] Zhao, G.; Haskins, N.; Jin, Z.; M Allewell, N.; Tuchman, M.; Shi, D. Structure of N-acetyl-L-glutamate synthase/kinase from Maricaulis maris with the allosteric inhibitor L-arginine bound (2013), Biochem. Biophys. Res. Commun., 437, 585-590.
[Yang 2017] Yang, X. Conformational dynamics play important roles upon the function of N-acetylglutamate kinase (2017), Appl. Microbiol. Biotechnol., 101, 3485-3492 .